Regulon: FetR regulon
Organism: Chloroflexus sp. Y-400-fl
Source: RegPrecise 3
Regulator type: Transcription factor
Regulation mode: repressor
Size: 16 genes in 5 operons
Method: comparative genomics reconstruction; positions are relative to the first gene's start codon
Biological process: Iron homeostasis
Effector: Iron ion, (Fe2+)
Regulator family: DtxR
Regulator locus tag: Chy400_2620
Regulog: FetR - Chloroflexia

Regulated operons:
Operon Haur_0321-fepB
  Site: TAATTAGCATACACTAACTA at -136 (score 5.8)
  Haur_0321 (Chy400_4135): hypothetical transporter, MFS superfamily
  fepB (Chy400_4136): Iron siderophore ABC transporter, periplasmic component
Operon COG0716-Chy400_0343-fepB2-Chy400_0341
  Site: TTATTAGCATATACTAACCT at -158 (score 6.2)
  COG0716 (Chy400_0344): flavodoxin
  Chy400_0343: hypothetical protein
  fepB2 (Chy400_0342): Iron siderophore ABC transporter, periplasmic component
  Chy400_0341: hypothetical protein
Operon fbpA-fbpB-fbpC
  Site: TTATTAGTGTATACTAATAA at -55 (score 6.2)
  fbpA (Chy400_0349): Ferric iron ABC transporter, periplasmic-binding protein
  fbpB (Chy400_0348): Ferric iron ABC transporter, permease protein
  fbpC (Chy400_0347): Ferric iron ABC transporter, ATP-binding protein
Operon hmuV-hmuT-hmuU-COG2329-fetR
  Site: AAATTAGAGTATTCTAATAG at -57 (score 5.8)
  hmuV (Chy400_2616): Heme ABC transporter, ATPase component HmuV
  hmuT (Chy400_2617): Heme ABC transporter, hemin-binding periplasmic component hmuT
  hmuU (Chy400_2618): Heme ABC transporter, permease component HmuU
  COG2329 (Chy400_2619): hypothetical monooxygenase
  fetR (Chy400_2620): Ferrous iron dependent repressor, DtxR family
Operon RoseRS_4469-ftr
  Site: TTATTAGAGTATGCTAACCG at -92 (score 5.8)
  RoseRS_4469 (Chy400_0685): hypothetical protein
  ftr (Chy400_0686): High-affinity Fe2+ permease, FTR family
